Mitochondrial outer membrane
Homo sapiens, MitoCarta3.0 (Rath et al. 2021, PMID:33174596)

Parent terms: is a MitoCarta3.0 mitochondrial proteome

Members (112):
- TOMM6 (translocase of outer mitochondrial membrane 6)
- AHCYL1 (adenosylhomocysteinase like 1)
- BCL2L11 (BCL2 like 11)
- DNM1L (dynamin 1L)
- VDAC3 (voltage dependent anion channel 3)
- BID (BH3 interacting domain death agonist)
- BAD (BCL2 associated agonist of cell death)
- CASP8 (caspase 8)
- ARMC10 (armadillo repeat containing 10)
- SYNJ2BP (synaptojanin 2 binding protein)
- PGAM5 (PGAM family member 5, mitochondrial serine/threonine protein phosphatase)
- MTX3 (metaxin 3)
- MARCHF5 (membrane associated ring-CH-type finger 5)
- AKAP1 (A-kinase anchoring protein 1)
- PTRH2 (peptidyl-tRNA hydrolase 2)
- MFN1 (mitofusin 1)
- ABCB6 (ATP binding cassette subfamily B member 6 (LAN blood group))
- MFF (mitochondrial fission factor)
- BIK (BCL2 interacting killer)
- FKBP8 (FKBP prolyl isomerase 8)
- NEU4 (neuraminidase 4)
- RMDN1 (regulator of microtubule dynamics 1)
- AGPAT4 (1-acylglycerol-3-phosphate O-acyltransferase 4)
- TOMM7 (translocase of outer mitochondrial membrane 7)
- PIGBOS1 (PIGB opposite strand 1)
- MTARC2 (mitochondrial amidoxime reducing component 2)
- BCL2A1 (BCL2 related protein A1)
- PMAIP1 (phorbol-12-myristate-13-acetate-induced protein 1)
- PARK7 (Parkinsonism associated deglycase)
- DNAJC11 (DnaJ heat shock protein family (Hsp40) member C11)
- MIEF1 (mitochondrial elongation factor 1)
- PRKN (parkin RBR E3 ubiquitin protein ligase)
- VDAC2 (voltage dependent anion channel 2)
- MIGA2 (mitoguardin 2)
- TOMM5 (translocase of outer mitochondrial membrane 5)
- MTCH2 (mitochondrial carrier 2)
- GDAP1 (ganglioside induced differentiation associated protein 1)
- MTCH1 (mitochondrial carrier 1)
- MTX2 (metaxin 2)
- ACACB (acetyl-CoA carboxylase beta)
- BCL2L1 (BCL2 like 1)
- ARMCX3 (armadillo repeat containing X-linked 3)
- BCL2L2 (BCL2 like 2)
- RMDN3 (regulator of microtubule dynamics 3)
- MTARC1 (mitochondrial amidoxime reducing component 1)
- STX17 (syntaxin 17)
- TSPO (translocator protein)
- RTL10 (retrotransposon Gag like 10)
- TOMM22 (translocase of outer mitochondrial membrane 22)
- TOMM40L (translocase of outer mitochondrial membrane 40 like)
- BOK (BCL2 family apoptosis regulator BOK)
- TOMM40 (translocase of outer mitochondrial membrane 40)
- PINK1 (PTEN induced kinase 1)
- BAX (BCL2 associated X, apoptosis regulator)
- BCL2L10 (BCL2 like 10)
- OCIAD1 (OCIA domain containing 1)
- TOMM34 (translocase of outer mitochondrial membrane 34)
- MIGA1 (mitoguardin 1)
- TOMM70 (translocase of outer mitochondrial membrane 70)
- KMO (kynurenine 3-monooxygenase)
- BCL2 (BCL2 apoptosis regulator)
- SMIM8 (small integral membrane protein 8)
- FUNDC2 (FUN14 domain containing 2)
- DMPK (DM1 protein kinase)
- CPT1B (carnitine palmitoyltransferase 1B)
- BNIP3 (BCL2 interacting protein 3)
- SAMM50 (SAMM50 sorting and assembly machinery component)
- MYO19 (myosin XIX)
- CYB5R3 (cytochrome b5 reductase 3)
- MAOA (monoamine oxidase A)
- GPAT2 (glycerol-3-phosphate acyltransferase 2, mitochondrial)
- MIEF2 (mitochondrial elongation factor 2)
- BCL2L13 (BCL2 like 13)
- SPIRE1 (spire type actin nucleation factor 1)
- MAOB (monoamine oxidase B)
- MGST3 (microsomal glutathione S-transferase 3)
- TOMM20L (translocase of outer mitochondrial membrane 20 like)
- USP30 (ubiquitin specific peptidase 30)
- MAVS (mitochondrial antiviral signaling protein)
- NME3 (NME/NM23 nucleoside diphosphate kinase 3)
- TOMM20 (translocase of outer mitochondrial membrane 20)
- OXR1 (oxidation resistance 1)
- ACSL6 (acyl-CoA synthetase long chain family member 6)
- FUNDC1 (FUN14 domain containing 1)
- SERAC1 (serine active site containing 1)
- VPS13D (vacuolar protein sorting 13 homolog D)
- MFN2 (mitofusin 2)
- AGPAT5 (1-acylglycerol-3-phosphate O-acyltransferase 5)
- CYB5B (cytochrome b5 type B)
- AKAP10 (A-kinase anchoring protein 10)
- RHOT2 (ras homolog family member T2)
- MUL1 (mitochondrial E3 ubiquitin protein ligase 1)
- CPT1A (carnitine palmitoyltransferase 1A)
- BAK1 (BCL2 antagonist/killer 1)
- STAR (steroidogenic acute regulatory protein)
- MTX1 (metaxin 1)
- RHOT1 (ras homolog family member T1)
- SLC25A46 (solute carrier family 25 member 46)
- ARMCX1 (armadillo repeat containing X-linked 1)
- OPA3 (outer mitochondrial membrane lipid metabolism regulator OPA3)
- ATAD1 (ATPase family AAA domain containing 1)
- FIS1 (fission, mitochondrial 1)
- PLD6 (phospholipase D family member 6)
- CISD1 (CDGSH iron sulfur domain 1)
- BNIP3L (BCL2 interacting protein 3 like)
- BBC3 (BCL2 binding component 3)
- CPT1C (carnitine palmitoyltransferase 1C)
- SEPTIN4 (septin 4)
- VDAC1 (voltage dependent anion channel 1)
- ACSL1 (acyl-CoA synthetase long chain family member 1)
- RAB24 (RAB24, member RAS oncogene family)
- MCL1 (MCL1 apoptosis regulator, BCL2 family member)
